A computational model on the modulation of mitogen-activated protein kinase (MAPK) and Akt pathways in heregulin-induced ErbB signalling (CellML model, repository JANNA17/MASTER2026)

Publication: PMID 12691603

This version of the model has been checked in COR and OpenCell and it runs to replicate the published results. The units have been checked and they are consistent.
ABSTRACT: ErbB tyrosine kinase receptors mediate mitogenic signal cascade by binding a variety of ligands and recruiting the different cassettes of adaptor proteins. In the present study, we examined heregulin (HRG)-induced signal transduction of ErbB4 receptor and found that the phosphatidylinositol 3'-kinase (PI3K)-Akt pathway negatively regulated the extracellular signal-regulated kinase (ERK) cascade by phosphorylating Raf-1 on Ser(259). As the time-course kinetics of Akt and ERK activities seemed to be transient and complex, we constructed a mathematical simulation model for HRG-induced ErbB4 receptor signalling to explain the dynamics of the regulation mechanism in this signal transduction cascade. The model reflected well the experimental results observed in HRG-induced ErbB4 cells and in other modes of growth hormone-induced cell signalling that involve Raf-Akt cross-talk. The model suggested that HRG signalling is regulated by protein phosphatase 2A as well as Raf-Akt cross-talk, and protein phosphatase 2A modulates the kinase activity in both the PI3K-Akt and MAPK (mitogen-activated protein kinase) pathways.
The original paper reference is cited below:
A computational model on the modulation of mitogen-activated protein kinase (MAPK) and Akt pathways in heregulin-induced ErbB signalling, Mariko Hatakeyama, Shuhei Kimura, Takashi Naka, Takuji Kawasaki, Noriko Yumoto, Mio Ichikawa, Jae-Hoon Kim, Kazuki Saito, Mihoro Saeki, Mikako Shirouzu, Shigeyuki Yokoyama, and Akihiko Konagaya, 2003, The Biochemical Journal, 373, 451-463. PubMed ID: 12691603

Component PI3K
  values: kf1 = 0.0012 second order rate constant, kb1 = 0.00076 first order rate constant, kf2 = 0.01 second order rate constant, kb2 = 0.1 first order rate constant, kf3 = 1 first order rate constant, kb3 = 0.01 first order rate constant, kf34 = 0.00015 first order rate constant, kb34 = 0 first order rate constant, V4 = 62.5 flux, k4 = 50 nm, kf5 = 0.1 second order rate constant, kb5 = 1 first order rate constant, kf6 = 20 first order rate constant, kb6 = 5 first order rate constant, kf7 = 60 first order rate constant, kb7 = 546 first order rate constant, kf8 = 2040 first order rate constant, kb8 = 15700 second order rate constant, kf9 = 40.8 first order rate constant, kb9 = 0 second order rate constant, V10 = 0.0154 flux, k10 = 340 nm, kf23 = 0.1 second order rate constant, kb23 = 2 first order rate constant, kf24 = 9.85 first order rate constant, kb24 = 0.0985 first order rate constant, kf25 = 45.8 first order rate constant, kb25 = 0.047 second order rate constant, V26 = 2620 flux, k26 = 3680 nm, R = 80 nm, Shc = 1000 nm, PI3K = 10 nm, HRG = 330 nm, R_HRG = 0 nm, R_HRG2 = 0 nm, Internalisation = 0 nm, RP = 0 nm, R_Shc = 0 nm, R_ShP = 0 nm, ShP = 0 nm, R_ShGS = 0 nm, ShGS = 0 nm, GS = 10 nm, R_PI3K = 0 nm, R_PI3Kstar = 0 nm, PI3Kstar = 0 nm, two = 2
  d(R)/dtime = (-kf1) * R * HRG + kb1 * R_HRG
  d(HRG)/dtime = (-kf1) * R * HRG + kb1 * R_HRG
  d(R_HRG)/dtime = kf1 * R * HRG - kb1 * R_HRG - two * (kf2 * R_HRG * R_HRG - kb2 * R_HRG2)
  d(R_HRG2)/dtime = kf2 * R_HRG * R_HRG - kb2 * R_HRG2 - (kf3 * R_HRG2 - kb3 * RP) + V4 * RP / (k4 + RP)
  d(RP)/dtime = kf3 * R_HRG2 - kb3 * RP - V4 * RP / (k4 + RP) - (kf5 * RP * Shc - kb5 * R_Shc) + kf8 * R_ShGS - kb8 * ShGS * RP - (kf23 * RP * PI3K - kb23 * R_PI3K) + kf25 * R_PI3Kstar - kb25 * RP * PI3Kstar - (kf34 * RP - kb34 * Internalisation)
  d(Internalisation)/dtime = kf34 * RP - kb34 * Internalisation
  d(R_Shc)/dtime = kf5 * RP * Shc - kb5 * R_Shc - (kf6 * R_Shc - kb6 * R_ShP)
  d(Shc)/dtime = -(kf5 * RP * Shc - kb5 * R_Shc) + V10 * ShP / (k10 + ShP)
  d(R_ShP)/dtime = kf6 * R_Shc - kb6 * R_ShP - (kf7 * R_ShP * GS - kb7 * R_ShGS)
  d(GS)/dtime = -(kf7 * R_ShP * GS - kb7 * R_ShGS) + kf9 * ShGS - kb9 * GS * ShP
  d(ShP)/dtime = kf9 * ShGS - kb9 * GS * ShP - V10 * ShP / (k10 + ShP)
  d(R_ShGS)/dtime = kf7 * R_ShP * GS - kb7 * R_ShGS - (kf8 * R_ShGS - kb8 * ShGS * RP)
  d(ShGS)/dtime = kf8 * R_ShGS - kb8 * ShGS * RP - (kf9 * ShGS - kb9 * GS * ShP)
  d(R_PI3K)/dtime = kf23 * RP * PI3K - kb23 * R_PI3K - (kf24 * R_PI3K - kb24 * R_PI3Kstar)
  d(PI3K)/dtime = -(kf23 * RP * PI3K - kb23 * R_PI3K) + V26 * PI3Kstar / (k26 + PI3Kstar)
  d(R_PI3Kstar)/dtime = kf24 * R_PI3K - kb24 * R_PI3Kstar - (kf25 * R_PI3Kstar - kb25 * RP * PI3Kstar)
  d(PI3Kstar)/dtime = kf25 * R_PI3Kstar - kb25 * RP * PI3Kstar - V26 * PI3Kstar / (k26 + PI3Kstar)
  RP_percent = 5 * (RP + R_PI3K + R_PI3Kstar + R_ShGS + R_Shc + R_ShP) / 2
  PI3K_percent = 10 * PI3Kstar
  ShP_percent = ShP / 10
Component RasGDPtoRasGTP
  values: RasGTP = 0 nm, kf11 = 0.222 first order rate constant, k11 = 0.181 nm, V12 = 0.289 flux, k12 = 0.0571 nm, RasGDP = 120 nm
  d(RasGDP)/dtime = (-kf11) * ShGS * RasGDP / (k11 + RasGDP) + V12 * RasGTP / (k12 + RasGTP)
  d(RasGTP)/dtime = kf11 * ShGS * RasGDP / (k11 + RasGDP) - V12 * RasGTP / (k12 + RasGTP)
  v11 = kf11 * ShGS * RasGDP / (k11 + RasGDP)
  v12 = V12 * RasGTP / (k12 + RasGTP)
Component RAF
  values: RAF_star = 0 nm, kf13 = 1.53 first order rate constant, k13 = 11.7 nm, kf14 = 0.00673 first order rate constant, k14 = 8.07 nm, E = 7 nm, RAF = 100 nm
  d(RAF)/dtime = kf14 * (Akt_PIPP + E) * RAF_star / (k14 + RAF_star) - kf13 * RasGTP * RAF / (k13 + RAF)
  d(RAF_star)/dtime = (-kf14) * (Akt_PIPP + E) * RAF_star / (k14 + RAF_star) + kf13 * RasGTP * RAF / (k13 + RAF)
  v13 = kf13 * RasGTP * RAF / (k13 + RAF)
  v14 = kf14 * (Akt_PIPP + E) * RAF_star / (k14 + RAF_star)
Component Akt
  values: Akt_PIPP = 0 nm, kf27 = 16.9 first order rate constant, k27 = 39.1 nm, V28 = 17000 flux, k28 = 9.02 nm, kf29 = 507 second order rate constant, kb29 = 234 first order rate constant, V30 = 20000 flux, k30 = 80000 nm, kf31 = 0.107 first order rate constant, k31 = 4.35 nm, V32 = 20000 flux, k32 = 80000 nm, kf33 = 0.211 first order rate constant, k33 = 12 nm, k16 = 2200 nm, k18 = 60 nm, P = 800 nm, PIP3 = 0 nm, Akt = 10 nm, Akt_PIP3 = 0 nm, Akt_PIP = 0 nm, PP2A = 11.4 nm, one = 1
  d(P)/dtime = V28 * PIP3 / (k28 + PIP3) - kf27 * PI3Kstar * P / (k27 + P)
  d(PIP3)/dtime = (-V28) * PIP3 / (k28 + PIP3) + kf27 * PI3Kstar * P / (k27 + P) - (kf29 * PIP3 * Akt - kb29 * Akt_PIP3)
  d(Akt)/dtime = -(kf29 * PIP3 * Akt - kb29 * Akt_PIP3)
  d(Akt_PIP3)/dtime = kf29 * PIP3 * Akt - kb29 * Akt_PIP3 - V30 * Akt_PIP3 / (k30 * (one + Akt_PIP / k32) + Akt_PIP3) + kf31 * PP2A * Akt_PIP / (k31 * (one + MEKP / k16 + MEKPP / k18 + Akt_PIPP / k33) + Akt_PIP)
  d(Akt_PIP)/dtime = V30 * Akt_PIP3 / (k30 * (one + Akt_PIP / k32) + Akt_PIP3) - kf31 * PP2A * Akt_PIP / (k31 * (one + MEKP / k16 + MEKPP / k18 + Akt_PIPP / k33) + Akt_PIP) - V32 * Akt_PIP / (k32 * (one + Akt_PIP3 / k30) + Akt_PIP) + kf33 * PP2A * Akt_PIPP / (k33 * (one + MEKP / k16 + MEKPP / k18 + Akt_PIP / k31) + Akt_PIPP)
  d(Akt_PIPP)/dtime = V32 * Akt_PIP / (k32 * (one + Akt_PIP3 / k30) + Akt_PIP) - kf33 * PP2A * Akt_PIPP / (k33 * (one + MEKP / k16 + MEKPP / k18 + Akt_PIP / k31) + Akt_PIPP)
  Akt_PIPP_percent = 10 * Akt_PIPP
Component MEK
  values: MEKPP = 0 nm, PP2A = 11.4 nm, MEKP = 0 nm, MEK = 120 nm, kf15 = 3.5 first order rate constant, k15 = 317 nm, kf16 = 0.058 first order rate constant, k16 = 2200 nm, kf17 = 2.9 first order rate constant, k17 = 317 nm, kf18 = 0.058 first order rate constant, k18 = 60 nm, k31 = 4.35 nm, k33 = 12 nm, one = 1
  d(MEK)/dtime = (-kf15) * RAF_star * MEK / (k15 * (one + MEKP / k17) + MEK) + kf16 * PP2A * MEKP / (k16 * (one + MEKPP / k18 + Akt_PIP / k31 + Akt_PIPP / k33) + MEKP)
  d(MEKP)/dtime = kf15 * RAF_star * MEK / (k15 * (one + MEKP / k17) + MEK) - kf16 * PP2A * MEKP / (k16 * (one + MEKPP / k18 + Akt_PIP / k31 + Akt_PIPP / k33) + MEKP) - kf17 * RAF_star * MEKP / (k17 * (one + MEK / k15) + MEKP) + kf18 * PP2A * MEKPP / (k18 * (one + MEKP / k16 + Akt_PIP / k31 + Akt_PIPP / k33) + MEKPP)
  d(MEKPP)/dtime = kf17 * RAF_star * MEKP / (k17 * (one + MEK / k15) + MEKP) - kf18 * PP2A * MEKPP / (k18 * (one + MEKP / k16 + Akt_PIP / k31 + Akt_PIPP / k33) + MEKPP)
  MEKPP_percent = 5 * MEKPP / 6
  v15 = kf15 * RAF_star * MEK / (k15 * (one + MEKP / k17) + MEK)
  v16 = kf16 * PP2A * MEKP / (k16 * (one + MEKPP / k18 + Akt_PIP / k31 + Akt_PIPP / k33) + MEKP)
  v17 = kf17 * RAF_star * MEKP / (k17 * (one + MEK / k15) + MEKP)
  v18 = kf18 * PP2A * MEKPP / (k18 * (one + MEKP / k16 + Akt_PIP / k31 + Akt_PIPP / k33) + MEKPP)
Component ERK
  values: MKP3 = 2.4 nm, ERK = 1000 nm, ERKP = 0 nm, ERKPP = 0 nm, kf19 = 9.5 first order rate constant, k19 = 146000 nm, kf20 = 0.3 first order rate constant, k20 = 160 nm, kf21 = 16 first order rate constant, k21 = 146000 nm, kf22 = 0.27 first order rate constant, k22 = 60 nm, one = 1
  d(ERK)/dtime = (-kf19) * MEKPP * ERK / (k19 * (one + ERKP / k21) + ERK) + kf20 * MKP3 * ERKP / (k20 * (one + ERKPP / k22) + ERKP)
  d(ERKPP)/dtime = kf21 * MEKPP * ERKP / (k21 * (one + ERK / k19) + ERKP) - kf22 * MKP3 * ERKPP / (k22 * (one + ERKP / k20) + ERKPP)
  d(ERKP)/dtime = kf19 * MEKPP * ERK / (k19 * (one + ERKP / k21) + ERK) - kf20 * MKP3 * ERKP / (k20 * (one + ERKPP / k22) + ERKP) - kf21 * MEKPP * ERKP / (k21 * (one + ERK / k19) + ERKP) + kf22 * MKP3 * ERKPP / (k22 * (one + ERKP / k20) + ERKPP)
  ERKPP_percent = ERKPP / 10
  v19 = kf19 * MEKPP * ERK / (k19 * (one + ERKP / k21) + ERK)
  v20 = kf20 * MKP3 * ERKP / (k20 * (one + ERKPP / k22) + ERKP)
  v21 = kf21 * MEKPP * ERKP / (k21 * (one + ERK / k19) + ERKP)
  v22 = kf22 * MKP3 * ERKPP / (k22 * (one + ERKP / k20) + ERKPP)